# Tigozertinib (USAN)
KEGG drug D12730

[Properties]
  Formula: C28H37FN6O3S
  Exact mass: 556.2632
  Mol weight: 556.70

[Efficacy]
  Antineoplastic, Receptor tyrosine kinase inhibitor

[Targets]
  EGFR* [HSA_VAR:1956v2]

[Pathways of the targets]
  EGFR tyrosine kinase inhibitor resistance (hsa01521)
  MAPK signaling pathway (hsa04010)
  ErbB signaling pathway (hsa04012)
  Pathways in cancer (hsa05200)

[Class]
  Antineoplastic
  DG01918  Tyrosine kinase inhibitor
  DG01917  Receptor tyrosine kinase inhibitor
  DG03162  EGFR inhibitor

[Classification]
  Drug groups > Antineoplastic > DG01918  Tyrosine kinase inhibitor > DG01917  Receptor tyrosine kinase inhibitor > DG03162  EGFR inhibitor
  Target-based classification of drugs > Protein kinases > Receptor tyrosine kinases (RTK) > EGFR family > EGFR* [HSA_VAR:1956v2]

[Cross-references]
  CAS: 2660250-10-0
  PubChem: 497621143
